Enzyme: lytic cellulose monooxygenase (C1-hydroxylating)
EC 1.14.99.54
Class: Oxidoreductases > Acting on paired donors, with incorporation or reduction of molecular oxygen > Miscellaneous
Systematic name: cellulose, hydrogen-donor:oxygen oxidoreductase (D-glucosyl C1-hydroxylating)
Also called: lytic polysaccharide monooxygenase (ambiguous); LPMO (ambiguous); LPMO9A

[Reaction]
- [(1->4)-beta-D-glucosyl]n+m + reduced acceptor + O2 = [(1->4)-beta-D-glucosyl]m-1-(1->4)-D-glucono-1,5-lactone + [(1->4)-beta-D-glucosyl]n + acceptor + H2O

[Reactions in KEGG]
- Cellulose(n+m) + Reduced acceptor + Oxygen <=> [(1->4)-beta-D-Glucosyl]n-(1->4)-D-glucono-1,5-lactone + Cellulose(m) + Acceptor + H2O (R11745)

[Substrates]
- [(1->4)-beta-D-glucosyl]n+m; reduced acceptor; O2

[Products]
- [(1->4)-beta-D-glucosyl]m-1-(1->4)-D-glucono-1,5-lactone; [(1->4)-beta-D-glucosyl]n; acceptor; H2O

[Comment]
- This copper-containing enzyme, found in fungi and bacteria, cleaves cellulose in an oxidative manner. The cellulose fragments that are formed contain a D-glucono-1,5-lactone residue at the reducing end, which hydrolyses quickly and spontaneously to the aldonic acid. The electrons are provided in vivo by the cytochrome b domain of EC 1.1.99.18, cellobiose dehydrogenase (acceptor) [1]. Ascorbate can serve as the electron donor in vitro.

[Orthologs]
- lytic cellulose monooxygenase (C1-hydroxylating) (LPMO10, K29185)
- lytic cellulose monooxygenase (C1-hydroxylating) (LPMO9, K19356)

[History]
- EC 1.14.99.54 created 2017

[References]
- Phillips CM et al. Cellobiose dehydrogenase and a copper-dependent polysaccharide monooxygenase potentiate cellulose degradation by Neurospora crassa. ACS Chem Biol 6:1399-406 (2011) PMID:22004347
- Beeson WT et al. Oxidative cleavage of cellulose by fungal copper-dependent polysaccharide monooxygenases. J Am Chem Soc 134:890-2 (2012) PMID:22188218
- Li X et al. Structural basis for substrate targeting and catalysis by fungal polysaccharide monooxygenases. Structure 20:1051-61 (2012) PMID:22578542
- Bey M et al. Cello-oligosaccharide oxidation reveals differences between two lytic polysaccharide monooxygenases (family GH61) from Podospora anserina. Appl Environ Microbiol 79:488-96 (2013) PMID:23124232
- Frommhagen M et al. Discovery of the combined oxidative cleavage of plant xylan and cellulose by a new fungal polysaccharide monooxygenase. Biotechnol Biofuels 8:101 (2015) PMID:26185526
- Patel I et al. Salt-responsive lytic polysaccharide monooxygenases from the mangrove fungus Pestalotiopsis sp. NCi6. Biotechnol Biofuels 9:108 (2016) PMID:27213015
- Courtade G et al. Interactions of a fungal lytic polysaccharide monooxygenase with beta-glucan substrates and cellobiose dehydrogenase. Proc Natl Acad Sci U S A 113:5922-7 (2016) PMID:27152023
